anhydrotetracycline,NADPH:oxygen oxidoreductase (6-hydroxylating)
KEGG reaction R04060

[Equation]
Anhydrotetracycline + Oxygen + NADPH + H+ <=> 5a,11a-Dehydrotetracycline + NADP+ + H2O

[Compounds]
  H2O (C00001, H2O)
  NADPH (C00005, C21H30N7O17P3)
  NADP+ (C00006, C21H29N7O17P3)
  Oxygen (C00007, O2)
  H+ (C00080, H)
  Anhydrotetracycline (C02811, C22H22N2O7)
  5a,11a-Dehydrotetracycline (C03206, C22H22N2O8)

[Substrate-product pairs]
  NADPH / NADP+ (RC00001)
  Anhydrotetracycline / 5a,11a-Dehydrotetracycline (RC01062)

[Pathways]
  Tetracycline biosynthesis (map00253)
  Biosynthesis of type II polyketide products (map01057)
  Metabolic pathways (map01100)
  Biosynthesis of secondary metabolites (map01110)

[Modules]
  Tetracycline/oxytetracycline biosynthesis, pretetramide => tetracycline/oxytetracycline (M00780)
  Chlortetracycline biosynthesis, pretetramide => chlortetracycline (M00823)

[Enzymes]
  anhydrotetracycline 6-monooxygenase (EC 1.14.13.38)

[Orthologs]
  anhydrotetracycline 6-monooxygenase / 5a,11a-dehydrotetracycline 5-monooxygenase (oxyS, cts8, K14256)

[Cross-references]
  RHEA: 11979

[References]
  Pickens LB and Tang Y. Oxytetracycline biosynthesis. J Biol Chem 285:27509-15 (2010) PMID:20522541
  Peric-Concha N et al. Ablation of the otcC gene encoding a post-polyketide hydroxylase from the oxytetracyline biosynthetic pathway in Streptomyces rimosus results in novel polyketides with altered chain length. J Biol Chem 280:37455-60 (2005) PMID:16148009
